MNXR181803: aldehyde dehydrogenase [NAD(P)+]

Reaction: NADH (MNXM10) + 9-oxononanoate (MNXM6989) = (2E,4E,6E)-4-methylocta-2,4,6-trienedial (MNXM6111) + NAD(+) (MNXM8) + H2O (WATER)
Not balanced or not checked.
EC numbers: 1.2.1.5 (aldehyde dehydrogenase [NAD(P)(+)])

The same reaction in each source database:
- ModelSEED rxn36486 (aldehyde dehydrogenase [NAD(P)+]; ALDEHYDE-DEHYDROGENASE-NADORNOP+-RXN.c.metaexp.CPD-13370_CPD-8686_NAD_NADH; ALDH; aldehyde:NAD(P)+ oxidoreductase): H2O + NAD + 4 H+ + (2E,4E,6E)-4-methylocta-2,4,6-trienedial = NADH + 9-Oxononanoic acid
